Protein: SCN5A (sodium voltage-gated channel alpha subunit 5)
Species: Homo sapiens
Database: PhosphoSitePlus regulatory sites
Protein type: Channel, sodium; Membrane protein, integral; Membrane protein, multi-pass
UniProt: Q14524

Modified sites with a known effect (20):
- T101 phosphorylation: IVLNKGKtIFRFSAT | function: protein degradation; molecular association, regulation | process: endocytosis, altered; autophagy, induced | protein binding: LC3B (induced) | PMID 30759345
- K442 sumoylation: QEAMEMLkKEHEALT | function: activity, induced | note: action potential prolongation | PMID 32075761
- S483 phosphorylation: SKRRKRMsSGTEECG | function: protein conformation | PMID 33410863
- S484 phosphorylation: KRRKRMSsGTEECGE | function: protein conformation | PMID 33410863
- T486 phosphorylation: RKRMSSGtEECGEDR | function: protein conformation | PMID 33410863
- R513 monomethylation: MNHLSLTrGLSRTSM | domain Na_trans_cytopl | function: phosphorylation | note: inhibits SCN5A S516 phosphorylation | PMID 25501501
- S516 phosphorylation: LSLTRGLsRTSMKPR | domain Na_trans_cytopl | function: methylation; activity, inhibited | note: inhibits SCN5A methylation at R513 | PMID 22514276; 25501501
- S525 phosphorylation: TSMKPRSsRGSIFTF | domain Na_trans_cytopl | function: activity, induced | PMID 12242273
- S528 phosphorylation: KPRSSRGsIFTFRRR | domain Na_trans_cytopl | function: activity, induced | PMID 12242273; 24795344
- S571 phosphorylation: PWPLRRTsAQGQPSP | domain Na_trans_cytopl | function: activity, induced; intracellular localization; enzymatic activity, induced | note: Induce and regulate Atrial fibrillation, increase calcium mediated arrhythmia and regulates atrial myocyte late Na current and membrane excitability; triggered Ca2+ waves | PMID 30385719; 31622781
- T594 phosphorylation: LHGKKNStVDCNGVV | domain Na_trans_cytopl | function: activity, inhibited | PMID 22514276
- S664 phosphorylation: GARQRALsAVSVLTS | domain Na_trans_cytopl | function: activity, induced; protein conformation | PMID 33410863
- S667 phosphorylation: QRALSAVsVLTSALE | domain Na_trans_cytopl | function: activity, induced; protein conformation | PMID 33410863
- T670 phosphorylation: LSAVSVLtSALEELE | function: protein conformation | PMID 33410863
- S671 phosphorylation: SAVSVLTsALEELEE | function: intracellular localization; protein conformation; activity, inhibited | PMID 33410863
- K1479 acetylation: NFNQQKKkLGGQDIF | domain Ion_trans | function: intracellular localization; activity, inhibited | note: NR decreased current in K1479A SCN5A, but increased INa. Disruption of S1503 site abolished effect on INa.; NR increased current, INa | PMID 28191886; 32209328
- Y1495 phosphorylation: TEEQKKYyNAMKKLG | function: activity, induced; protein conformation; activity, inhibited | note: Induce destabilization of the IFM peptide; leads to a depolarizing shift in steady state inactivation;  regulates Nav1.5 function | PMID 15831816; 34373326
- S1503 phosphorylation: NAMKKLGsKKPQKPI | function: intracellular localization; activity, inhibited | note: NR decreased current in K1479A SCN5A, but increased INa. Disruption of S1503 site abolished effect on INa.; regulating intracellular Na+channel localization, and the rate of intrcecellular trafficking ; NR increased current, INa | PMID 22101522; 32209328
- S1934 phosphorylation: LFRQQAGsGLSEEDA | function: activity, induced; molecular association, regulation | protein binding: FGF13 (disrupted); Calmodulin (disrupted) | note: impairs  FGF13-dependent regulation  of NaV1.5 channel inactivation | PMID 28882890
- S1985 phosphorylation: DSVTRATsDNLQVRG | function: activity, induced; molecular association, regulation | protein binding: FGF13 (disrupted); Calmodulin (disrupted) | note: impairs  FGF13-dependent regulation  of NaV1.5 channel inactivation | PMID 28882890
